hsa-miR-363-5p
Homo sapiens, miRTarBase

Content: experimentally tested microRNA to target interactions; genes are those of the organism named

Repressed targets with strong evidence (1):
- CD274 (CD274 molecule): Luciferase reporter assay, qRT-PCR; PMID 24577056

Weak evidence from HITS-CLIP, PMID 19536157 (2):
SLC38A1, STPG1

Weak evidence from HITS-CLIP, PMID 23313552 (18):
YME1L1, INMT, ANP32B, LLGL1, ADIPOQ, FBXO45, C11orf58, MRPL10, APOBEC3F, EVI5, ZNF641, ALDH1B1, GNE, MANSC1, CARD8, GARIN1A, ZYG11A, LRTOMT

Weak evidence from HITS-CLIP, PMID 23706177 (1):
OGFRL1

Weak evidence from HITS-CLIP, PMID 23824327 (16):
ABI2, AFG2A, CD226, CEP97, CERT1, DSN1, LRRC47, NCKIPSD, PCNP, PLEKHA1, PMPCA, PPP1R15A, RASSF9, SACK1F, ZNF107, ZNF445

Weak evidence from HITS-CLIP, PMID 27418678 (6):
PRKAR2A STK4 RBM43 ARL5C ZSWIM1 RHOF

Weak evidence from PAR-CLIP, PMID 20371350 (5):
- CNNM4 (cyclin and CBS domain divalent metal cation transport mediator 4)
- QPCT (glutaminyl-peptide cyclotransferase)
- TOB2 (transducer of ERBB2, 2)
- TPCN2 (two pore segment channel 2)
- ZNF703 (zinc finger protein 703)

Weak evidence from PAR-CLIP, PMID 21572407 (5):
H2BC21, ULK1, ITGA2, TPM3, ALOX15

Weak evidence from PAR-CLIP, PMID 23446348 (22):
GLRX, H2AC20, CECR2, RPP30, H2AC19, VEGFA, H1-4, H2BC7, TARP, CBX6, H2AC18, H3-4, H2AC11, H2AC7, H2AC8, SGMS2, H3C2, MAGI3, H3C10, METTL14, H2BC26, GNG4

Weak evidence from PAR-CLIP, PMID 23592263 (49):
- ARMCX6 (armadillo repeat containing X-linked 6)
- ARMH3 (armadillo like helical domain containing 3)
- BCL7A (BAF chromatin remodeling complex subunit BCL7A)
- BICDL1 (BICD family like cargo adaptor 1)
- CCDC6 (coiled-coil domain containing 6)
- CHAC1 (ChaC glutathione specific gamma-glutamylcyclotransferase 1)
- CSNK1E (casein kinase 1 epsilon)
- CYP2B6 (cytochrome P450 family 2 subfamily B member 6)
- CYP4A11 (cytochrome P450 family 4 subfamily A member 11)
- CYP4A22 (cytochrome P450 family 4 subfamily A member 22)
- DNLZ (DNL-type zinc finger)
- ECSIT (ECSIT signaling integrator)
- GIGYF1 (GRB10 interacting GYF protein 1)
- GRIN2D (glutamate ionotropic receptor NMDA type subunit 2D)
- H3C14 (H3 clustered histone 14)
- H3C15 (H3 clustered histone 15)
- HIC2 (HIC ZBTB transcriptional repressor 2)
- HMX1 (H6 family homeobox 1)
- IGF1R (insulin like growth factor 1 receptor)
- KMT5A (lysine methyltransferase 5A)
- MEX3A (mex-3 RNA binding family member A)
- MNT (MAX network transcriptional repressor)
- MRPL12 (mitochondrial ribosomal protein L12)
- MRRF (mitochondrial ribosome recycling factor)
- MSN (moesin)
- NFIC (nuclear factor I C)
- NFIX (nuclear factor I X)
- NGFR (nerve growth factor receptor)
- NLRP6 (NLR family pyrin domain containing 6)
- PACSIN1 (protein kinase C and casein kinase substrate in neurons 1)
- PHF19 (PHD finger protein 19)
- PKM (pyruvate kinase M1/2)
- PNMA8B (PNMA family member 8B)
- PRRT2 (proline rich transmembrane protein 2)
- RASL10B (RAS like family 10 member B)
- RHOXF2B (Rhox homeobox family member 2B)
- RNF121 (ring finger protein 121)
- RNPS1 (RNA binding protein with serine rich domain 1)
- RTN4RL2 (reticulon 4 receptor like 2)
- SETD5 (SET domain containing 5)
- SLC35H1 (solute carrier family 35 member H1)
- SNAPIN (SNAP associated protein)
- SPOUT1 (SPOUT domain containing methyltransferase 1)
- SRSF1 (serine and arginine rich splicing factor 1)
- TAOK1 (TAO kinase 1)
- TBC1D19 (TBC1 domain family member 19)
- TMBIM6 (transmembrane BAX inhibitor motif containing 6)
- TRAF6 (TNF receptor associated factor 6)
- UBTF (upstream binding transcription factor)

Weak evidence from PAR-CLIP, PMID 24398324 (5):
- ANKRD45 (ankyrin repeat domain 45)
- FZD6 (frizzled class receptor 6)
- MAPK6 (mitogen-activated protein kinase 6)
- TXNIP (thioredoxin interacting protein)
- USH1G (USH1 protein network component sans)

Weak evidence from PAR-CLIP, PMID 26701625 (38):
ADRM1, ARL2, BCL2L1, CASKIN2, CNBP, COL1A1, DAB2IP, FOSL1, FZR1, GALNT10, GET3, GPRC5A, KMT2A, MAFG, MAFK, MYH14, NUCB1, NUP62, PABPN1, PLCD1, PLD3, PLEC, PPP2R2A, PTMA, PTMS,
PTPN1, PTPN9, RBM28, RETREG2, S100A16, SIRPA, SMCR8, SPRY4, SRF, TIMP1, TMEM138, UBR4, ZMIZ2

Weak evidence from PAR-CLIP, PMID 27292025 (24):
- ACOX1 (acyl-CoA oxidase 1)
- BLOC1S4 (biogenesis of lysosomal organelles complex 1 subunit 4)
- C21orf58 (chromosome 21 open reading frame 58)
- CLPB (ClpB family mitochondrial disaggregase)
- CYP51A1 (cytochrome P450 family 51 subfamily A member 1)
- DR1 (down-regulator of transcription 1)
- GAPVD1 (GTPase activating protein and VPS9 domains 1)
- PDGFB (platelet derived growth factor subunit B)
- PDZD4 (PDZ domain containing 4)
- PLEKHG3 (pleckstrin homology and RhoGEF domain containing G3)
- PPIA (peptidylprolyl isomerase A)
- PRIM1 (DNA primase subunit 1)
- PTGES3L (prostaglandin E synthase 3 like)
- RAB5B (RAB5B, member RAS oncogene family)
- RAB5C (RAB5C, member RAS oncogene family)
- RASSF2 (Ras association domain family member 2)
- SGSM2 (small G protein signaling modulator 2)
- SPCS3 (signal peptidase complex subunit 3)
- SSBP2 (single stranded DNA binding protein 2)
- VDR (vitamin D receptor)
- ZNF549 (zinc finger protein 549)
- ZNF747 (zinc finger protein 747)
- ZNF780B (zinc finger protein 780B)
- ZSCAN22 (zinc finger and SCAN domain containing 22)
